Organism: Escherichia coli K-12
EC: 2.3.1.15

Function
Involved in transferase activity, transferring acyl groups. Catalyzes the transfer of an acyl group from acyl-ACP to glycerol-3-phosphate (G3P) to form lysophosphatidic acid (LPA). This enzyme can utilize either acyl-CoA or acyl-ACP as the fatty acyl donor.

Reactions catalysed
acyl-[acp]  + Glycerol 3-phosphate => a holo-[acyl-carrier protein] + LysoPA(18:0/0:0)
Long-chain fatty acyl-CoA  + Glycerol 3-phosphate => Coenzyme A + LysoPA(18:0/0:0)
Glycerol 3-phosphate + Octadecenoyl-CoA (N-C18:1CoA) => LysoPA(18:1(9Z)/0:0) + Coenzyme A
Glycerol 3-phosphate + acyl-[acp]  => a holo-[acyl-carrier protein]  + LysoPA(18:1(9Z)/0:0)
acyl-[acp]  + Glycerol 3-phosphate => a holo-[acyl-carrier protein] + Lysophosphatidic acid
Long-chain fatty acyl-CoA  + Glycerol 3-phosphate => Coenzyme A + Lysophosphatidic acid
CoA1 + Glycerol 3-phosphate => Coenzyme A + LysoPA(14:0/0:0)
Tetradecanoyl-CoA  + Glycerol 3-phosphate => Coenzyme A + LysoPA(14:0/0:0)
acyl-[acp]  + Glycerol 3-phosphate => a holo-[acyl-carrier protein] + LysoPA(14:0/0:0)
Palmityl-CoA + Glycerol 3-phosphate => Coenzyme A + LysoPA(16:0/0:0)
acyl-[acp]  + Glycerol 3-phosphate => a holo-[acyl-carrier protein] + LysoPA(16:0/0:0)
Palmitoleyl-CoA + Glycerol 3-phosphate => Coenzyme A + LysoPA(16:1(9Z)/0:0)
acyl-[acp]  + Glycerol 3-phosphate => a holo-[acyl-carrier protein] + LysoPA(16:1(9Z)/0:0)
Oleoyl-CoA + Glycerol 3-phosphate => Coenzyme A + LysoPA(18:1(9Z)/0:0)
acyl-[acp]  + Glycerol 3-phosphate => a holo-[acyl-carrier protein] + LysoPA(18:1(9Z)/0:0)
Stearoyl-CoA + Glycerol 3-phosphate => Coenzyme A + LysoPA(18:0/0:0)
Heptadecanoyl-CoA + Glycerol 3-phosphate => Coenzyme A + LysoPA(17:0/0:0)
acyl-[acp]  + Glycerol 3-phosphate => a holo-[acyl-carrier protein] + LysoPA(17:0/0:0)
cis-Vaccenoyl-CoA + Glycerol 3-phosphate => Coenzyme A + LysoPA(18:1(11Z)/0:0)
acyl-[acp]  + Glycerol 3-phosphate => a holo-[acyl-carrier protein] + LysoPA(18:1(11Z)/0:0)
Nonadecanoyl-CoA + Glycerol 3-phosphate => Coenzyme A + LysoPA(19:0/0:0)
acyl-[acp]  + Glycerol 3-phosphate => a holo-[acyl-carrier protein] + LysoPA(19:0/0:0)
Linoleoyl-CoA + Glycerol 3-phosphate => Coenzyme A + LysoPA(18:2(9Z,12Z)/0:0)
acyl-[acp]  + Glycerol 3-phosphate => a holo-[acyl-carrier protein] + LysoPA(18:2(9Z,12Z)/0:0)
Lauroyl-CoA + Glycerol 3-phosphate => Coenzyme A + LysoPA(12:0/0:0)
acyl-[acp]  + Glycerol 3-phosphate => a holo-[acyl-carrier protein] + LysoPA(12:0/0:0)
(9Z)-Nonadecenoyl-CoA + Glycerol 3-phosphate => Coenzyme A + LysoPA(19:1(9Z)/0:0)
acyl-[acp]  + Glycerol 3-phosphate => a holo-[acyl-carrier protein] + LysoPA(19:1(9Z)/0:0)
9,10-Methylenetetradecanoyl-CoA + Glycerol 3-phosphate => Coenzyme A + LysoPA(15:0cycw5/0:0)
acyl-[acp]  + Glycerol 3-phosphate => a holo-[acyl-carrier protein] + LysoPA(15:0cycw5/0:0)
11,12-Methyleneoctadecanoyl-CoA + Glycerol 3-phosphate => Coenzyme A + LysoPA(19:0cycw7/0:0)
acyl-[acp]  + Glycerol 3-phosphate => a holo-[acyl-carrier protein] + LysoPA(19:0cycw7/0:0)
9,10-Methylenehexadecanoyl-CoA + Glycerol 3-phosphate => Coenzyme A + LysoPA(17:0cycw7/0:0)
acyl-[acp]  + Glycerol 3-phosphate => a holo-[acyl-carrier protein] + LysoPA(17:0cycw7/0:0)
Decanoyl-CoA + Glycerol 3-phosphate => Coenzyme A + LysoPA(10:0/0:0)
acyl-[acp]  + Glycerol 3-phosphate => a holo-[acyl-carrier protein] + LysoPA(10:0/0:0)
Pentadecanoyl-CoA + Glycerol 3-phosphate => Coenzyme A + LysoPA(15:0/0:0)
acyl-[acp]  + Glycerol 3-phosphate => a holo-[acyl-carrier protein] + LysoPA(15:0/0:0)
3-Hydroxydecanoyl-CoA + Glycerol 3-phosphate => Coenzyme A + LysoPA(10:0(3-OH)/0:0)
acyl-[acp]  + Glycerol 3-phosphate => a holo-[acyl-carrier protein] + LysoPA(10:0(3-OH)/0:0)
3-Hydroxydodecanoyl-CoA + Glycerol 3-phosphate => Coenzyme A + LysoPA(12:0(3-OH)/0:0)
acyl-[acp]  + Glycerol 3-phosphate => a holo-[acyl-carrier protein] + LysoPA(12:0(3-OH)/0:0)
3-Hydroxytetradecanoyl-CoA + Glycerol 3-phosphate => Coenzyme A + LysoPA(14:0(3-OH)/0:0)
acyl-[acp]  + Glycerol 3-phosphate => a holo-[acyl-carrier protein] + LysoPA(14:0(3-OH)/0:0)
Isononadecanoyl-CoA + Glycerol 3-phosphate => Coenzyme A + LysoPA(i-19:0/0:0)
acyl-[acp]  + Glycerol 3-phosphate => a holo-[acyl-carrier protein] + LysoPA(i-19:0/0:0)
10,11-Methyleneoctadecanoyl-CoA + Glycerol 3-phosphate => Coenzyme A + LysoPA(19:0cycw8/0:0)
acyl-[acp]  + Glycerol 3-phosphate => a holo-[acyl-carrier protein] + LysoPA(19:0cycw8/0:0)

Enzyme or complex: glycerol-3-phosphate acyltransferase (Glycerol-3-phosphate acyltransferase, plsB, UniProt P0A7A7)